Accredited translational medicine centre: Human renal fibrotic disease: Translational research at the Center for Cell Biology and Cancer Research (CCBCR), Albany Medical College, Albany, NY
Accredited translational medicine centre: Human renal fibrotic disease: Translational research at the Center for Cell Biology and Cancer Research (CCBCR), Albany Medical College, Albany, NY. Paul J. Higgins, et al. New Horiz Transl Med. ;2(2):51-54. PMC4327875, F2

TGF-β1 ligand-binding initiates signaling events resulting in the activation of SMAD2/3/4 (canonical pathway). In a collateral (non-canonical) pathway, TGF-β utilizes the p47phox and p22phox-dependent NADPH oxidases to generate ROS necessary for ATM activation as well as its downstream substrate p53. p53 and SMAD, in turn, form a complex that binds to TGF-β target gene promoters (e.g., PAI-1), likely in cooperation with members of the upstream stimulatory factor family (e.g., USF2) of helix-loop-helix transcription factors to stimulate optimal gene expression. Other ROS-dependent non-SMAD elements, including c-src/EGFR/MAPK, function to recruit additional transcriptional elements as part of a highly-interactive canonical and non-canonical expression control network [adapted from 6].

Possible Homo sapiens genes, matched automatically to the figure's text: ATM, EGFR, USF2
